# RAD9-RAD1-HUS1-APE1 complex

Organism: Homo sapiens

## Subunits
DNA-(apurinic or apyrimidinic site) lyase (APEX1, UniProt P27695), EC 3.1.-.-; 4.2.99.18. Repairs oxidative DNA damages in vitro. May have a role in protection against cell lethality and suppression of mutations. Removes the blocking groups from the 3'-termini of the DNA strand breaks generated by ionizing radiations and bleomycin
Checkpoint protein HUS1 (HUS1, UniProt O60921). Component of the 9-1-1 cell-cycle checkpoint response complex that plays a major role in DNA repair. The 9-1-1 complex is recruited to DNA lesion upon damage by the RAD17-replication factor C (RFC) clamp loader complex. Acts then as a sliding clamp platform on DNA for several proteins involved in long-patch base excision repair (LP-BER). The 9-1-1 complex stimulates DNA polymerase beta (POLB) activity by increasing its affinity for the 3'-OH end of the primer-template and stabilizes POLB to those sites where LP-BER proceeds; endonuclease FEN1 cleavage activity on substrates with double, nick, or gap flaps of distinct sequences and lengths; and DNA ligase I (LIG1) on long-patch base excision repair substrates. The 9-1-1 complex is necessary for the recruitment of RHNO1 to sites of double-stranded breaks (DSB) occurring during the S phase.
Cell cycle checkpoint protein RAD1 (RAD1, UniProt O60671), EC 3.1.11.2. Component of the 9-1-1 cell-cycle checkpoint response complex that plays a major role in DNA repair. The 9-1-1 complex is recruited to DNA lesion upon damage by the RAD17-replication factor C (RFC) clamp loader complex. Acts then as a sliding clamp platform on DNA for several proteins involved in long-patch base excision repair (LP-BER). The 9-1-1 complex stimulates DNA polymerase beta (POLB) activity by increasing its affinity for the 3'-OH end of the primer-template and stabilizes POLB to those sites where LP-BER proceeds; endonuclease FEN1 cleavage activity on substrates with double, nick, or gap flaps of distinct sequences and lengths; and DNA ligase I (LIG1) on long-patch base excision repair substrates. The 9-1-1 complex is necessary for the recruitment of RHNO1 to sites of double-stranded breaks (DSB) occurring during the S phase. Isoform 1 possesses 3'->5' double stranded DNA exonuclease activity.
Cell cycle checkpoint control protein RAD9A (RAD9A, UniProt Q99638), EC 3.1.11.2. Component of the 9-1-1 cell-cycle checkpoint response complex that plays a major role in DNA repair. The 9-1-1 complex is recruited to DNA lesion upon damage by the RAD17-replication factor C (RFC) clamp loader complex. Acts then as a sliding clamp platform on DNA for several proteins involved in long-patch base excision repair (LP-BER). The 9-1-1 complex stimulates DNA polymerase beta (POLB) activity by increasing its affinity for the 3'-OH end of the primer-template and stabilizes POLB to those sites where LP-BER proceeds; endonuclease FEN1 cleavage activity on substrates with double, nick, or gap flaps of distinct sequences and lengths; and DNA ligase I (LIG1) on long-patch base excision repair substrates. The 9-1-1 complex is necessary for the recruitment of RHNO1 to sites of double-stranded breaks (DSB) occurring during the S phase. RAD9A possesses 3'->5' double stranded DNA exonuclease activity. Its phosphorylation by PRKCD may be required for the formation of the 9-1-1 complex.